A KEGG BRITE hierarchy

[Reaction modules]
Carboxylic acid metabolism
  2-Oxocarboxylic acid chain extension
    RM001 2-Oxocarboxylic acid chain extension by tricarboxylic acid pathway
      M00010 Citrate cycle, first carbon oxidation, oxaloacetate => 2-oxoglutarate
      M00433 Lysine biosynthesis, 2-oxoglutarate => 2-oxoadipate
      M00608 2-Oxocarboxylic acid chain extension, 2-oxoglutarate => 2-oxoadipate => 2-oxopimelate => 2-oxosuberate
      M00535 Isoleucine biosynthesis, pyruvate => 2-oxobutanoate
      M00432 Leucine biosynthesis, 2-oxoisovalerate => 2-oxoisocaproate
  2-Oxocarboxylic acid chain modification
    RM002 Carboxyl to amino conversion using protective N-acetyl group (basic amino acid synthesis)
      M00028 Ornithine biosynthesis, glutamate => ornithine
      M00763 Ornithine biosynthesis, mediated by LysW, glutamate => ornithine
      M00031 Lysine biosynthesis, mediated by LysW, 2-aminoadipate => lysine
    RM032 Carboxyl to amino conversion without using protective group
      M00033 Ectoine biosynthesis, aspartate => ectoine
    RM033 Branched-chain addition (branched-chain amino acid synthesis)
      M00019 Valine/isoleucine biosynthesis, pyruvate => valine / 2-oxobutanoate => isoleucine
    RM030 Glucosinolate synthesis
      M00370 Glucosinolate biosynthesis, tryptophan => glucobrassicin
    RM044 2-Oxocarboxylic acid conversion to its CoA derivative
      M00307 Pyruvate oxidation, pyruvate => acetyl-CoA
      M00011 Citrate cycle, second carbon oxidation, 2-oxoglutarate => oxaloacetate
      M00032 Lysine degradation, lysine => saccharopine => acetoacetyl-CoA
    RM901 Reductive amination of 2-oxocarboxylic acid (aminotransferase reaction)
    RM903 Oxidative decarboxylation of 2-oxoacid to form its CoA derivative
  Fatty acid synthesis and degradation
    RM018 Beta oxidation in acyl-CoA degradation
      M00087 beta-Oxidation
      M00861 beta-Oxidation, peroxisome, VLCFA
      M00862 beta-Oxidation, peroxisome, tri/dihydroxycholestanoyl-CoA => choloyl/chenodeoxycholoyl-CoA
    RM020 Fatty acid synthesis using acetyl-CoA (reversal of RM018)
      M00085 Fatty acid elongation in mitochondria
    RM021 Fatty acid synthesis using malonyl-CoA
      M00083 Fatty acid biosynthesis, elongation
      M00572 Pimeloyl-ACP biosynthesis, BioC-BioH pathway, malonyl-ACP => pimeloyl-ACP
      M00885 Meromycolic acid biosynthesis, initiation and elongation FAS II (KasA)
      M00886 Meromycolic acid biosynthesis, initiation and elongation FAS II (KasA and KasB)
      M00415 Fatty acid elongation in endoplasmic reticulum
  Acyl-CoA metabolism
    RM019 Acyl-CoA conversion via dicarboxylate semialdehyde
      M00013 Malonate semialdehyde pathway, propanoyl-CoA => Acetyl-CoA
      M00375 Hydroxypropionate-hydroxybutylate cycle
      M00376 3-Hydroxypropionate bi-cycle
Nucleotide sugar metabolism
  Nucleotide sugar biosynthesis
    RM022 Nucleotide sugar biosynthesis, type 1
    RM023 Nucleotide sugar biosynthesis, type 2
    RM039 Nucleotide sugar biosynthesis, type 3
    RM042 Nucleotide sugar biosynthesis, type 4
      M00955 CMP-Neu5Ac/Neu5Gc biosynthesis, animals, UDP-GlcNAc => CMP-Neu5Ac => CMP-Neu5Gc
      M00954 CMP-KDN biosynthesis, Man-6P => CMP-KDN
      M00063 CMP-KDO biosynthesis, ribulose-5P => CMP-KDO
      M00922 CMP-Neu5Ac biosynthesis, bacteria, UDP-GlcNAc => CMP-Neu5Ac
      M01011 CMP-Leg5Ac7Ac biosynthesis, UDP-BacNAc4NAc => CMP-Leg5Ac7Ac
      M01012 CMP-Leg5Ac7Ala biosynthesis, UDP-GlcNAc => CMP-Leg5Ac7Ala
      M01008 CMP-8eLeg5Ac7Ac biosynthesis, UDP-GlcNAc => CMP-8eLeg5Ac7Ac
      M01007 CMP-Pse5Ac7Ac biosynthesis, UDP-GlcNAc => CMP-Pse5Ac7Ac
  Deoxy sugar metabolism
    RM035 Transamination and N,N-dimethylation in polyketide biosynthesis
      M00796 dTDP-D-mycaminose biosynthesis
      M00797 dTDP-D-desosamine biosynthesis
      M00802 dTDP-D-forosamine biosynthesis
      M00803 dTDP-D-angolosamine biosynthesis
      M00800 dTDP-L-megosamine biosynthesis
      M00780 Tetracycline/oxytetracycline biosynthesis, pretetramide => tetracycline/oxytetracycline
      M00823 Chlortetracycline biosynthesis, pretetramide => chlortetracycline
    RM043 Transamination and N-acetylation in deoxysugar biosynthesis
      M01024 dTDP-Qui3NAc biosynthesis, Glc-1P => dTDP-Qui3NAc
      M01023 dTDP-D-Fuc3NAc biosynthesis, Glc-1P => dTDP-D-Fuc3NAc
      M01026 dTDP-Qui4NAc biosynthesis, Glc-1P => dTDP-Qui4NAc
      M01025 dTDP-D-Fuc4NAc biosynthesis, Glc-1P => dTDP-D-Fuc4NAc
      M01020 GDP-D-Rha4NAc biosynthesis, GDP-Man => GDP-D-Rha4N => GDP-D-Rha4NAc
      M01010 UDP-BacNAc4NAc biosynthesis, UDP-GlcNAc => UDP-BacNAc4NAc
      M01012 CMP-Leg5Ac7Ala biosynthesis, UDP-GlcNAc => CMP-Leg5Ac7Ala
      M01033 UDP-yelosamine biosynthesis, UDP-GlcNAc => UDP-yelosamine
      M01008 CMP-8eLeg5Ac7Ac biosynthesis, UDP-GlcNAc => CMP-8eLeg5Ac7Ac
      M01007 CMP-Pse5Ac7Ac biosynthesis, UDP-GlcNAc => CMP-Pse5Ac7Ac
      M01035 UDP-ManNAc3NAcA biosynthesis, UDP-GlcNAc => UDP-ManNAc3NAcA
    RM036 Epimerization and reduction in deoxysugar biosynthesis
      M00793 dTDP-L-rhamnose biosynthesis
      M00801 dTDP-L-olivose biosynthesis
      M00794 dTDP-6-deoxy-D-allose biosynthesis
      M00800 dTDP-L-megosamine biosynthesis
      M00798 dTDP-L-mycarose biosynthesis
    RM037 Deoxygenation (transamination and deamination) in deoxysugar biosynthesis
      M00797 dTDP-D-desosamine biosynthesis
    RM038 Deoxygenation (dehydration and reduction) in deoxysugar biosynthesis
      M00798 dTDP-L-mycarose biosynthesis
      M00799 dTDP-L-oleandrose biosynthesis
      M00801 dTDP-L-olivose biosynthesis
      M00802 dTDP-D-forosamine biosynthesis
  Sugar conversion
    RM040 Sugar activation and nucleotide sugar interconversion
    RM041 Inversion of the carbon chain
Aromatics degradation
  Methyl to carboxyl conversion on aromatic ring
    RM003 Methyl to carboxyl conversion on aromatic ring
      M00538 Toluene degradation, toluene => benzoate
      M00537 Xylene degradation, xylene => methylbenzoate
      M00419 Cymene degradation, p-cymene => p-cumate
    RM015 Methyl to carboxyl conversion on aromatic ring, anaerobic
      M00418 Toluene degradation, anaerobic, toluene => benzoyl-CoA
  Dihydroxylation of aromatic ring
    RM004 Dihydroxylation of aromatic ring, type 1 (dioxygenase and dehydrogenase reactions)
      M00547 Benzene/toluene degradation, benzene => catechol / toluene => 3-methylcatechol
    RM005 Dihydroxylation of aromatic ring, type 1a (dioxygenase and decarboxylating dehydrogenase reactions)
      M00551 Benzoate degradation, benzoate => catechol
    RM902 Dihydroxylation of aromatic ring, type 1b (single dioxygenase reaction)
    RM006 Dihydroxylation of aromatic ring, type 2 (two monooxygenase reactions)
      M00548 Benzene degradation, benzene => catechol
    RM007 Dihydroxylation of aromatic ring, type 3 (dealkylation and monooxygenase reactions)
  Cleavage of aromatic ring
    RM008 Ortho-cleavage of dihydroxylated aromatic ring
      M00568 Catechol ortho-cleavage, catechol => 3-oxoadipate
    RM009 Meta-cleavage of dihydroxylated aromatic ring
      M00569 Catechol meta-cleavage, catechol => acetyl-CoA / 4-methylcatechol => propanoyl-CoA
      M00545 Trans-cinnamate degradation, trans-cinnamate => acetyl-CoA
    RM013 Ortho-cleavage of halogenated aromatic ring
    RM016 Ring cleavage via beta oxidation, anaerobic
      M00540 Benzoate degradation, cyclohexanecarboxylic acid =>pimeloyl-CoA
    RM017 Ring cleavage via Baeyer-Villiger oxidation
  Dihydroxylation and cleavage of aromatic ring
    RM010 Dihydroxylation and meta-cleavage of aromatic ring, type 1
      M00539 Cumate degradation, p-cumate => 2-oxopent-4-enoate + 2-methylpropanoate
      M00545 Trans-cinnamate degradation, trans-cinnamate => 2-oxopent-4-enoate + fumarate
      M00543 Biphenyl degradation, biphenyl => 2-oxopent-4-enoate + benzoate
    RM011 Dihydroxylation and meta-cleavage of aromatic ring, type 1b
      M00544 Carbazole degradation, carbazole => 2-oxopent-4-enoate + anthranilate
    RM012 Dihydroxylation and meta-cleavage of aromatic ring, type 3a
      M00533 Homoprotocatechuate degradation, homoprotocatechuate => 2-oxohept-3-enedioate
    RM014 Ring removal from polycyclic aromatic ring
      M00534 Naphthalene degradation, naphthalene => salicylate
Other
  Amino acid metabolism
    RM025 Conversion of amino acid moiety to carboxyl group (biogenic amine metabolism)
  Nucleotide metabolism
    RM045 Conversion of base / nucleoside / nucleotide
    RM024 Pyrimidine degradation
      M00046 Pyrimidine degradation, uracil => beta-alanine, thymine => 3-aminoisobutanoate
  Sugar metabolism
    RM034 Sugar degradation to aldehyde and pyruvate
      M00008 Entner-Doudoroff pathway, glucose-6P => glyceraldehyde-3P + pyruvate
  Aromatics metabolism
    RM027 Hydroxylation and methylation motif
    RM026 Hydroxylation and decarboxylation motif
    RM028 Flavonoid synthesis
    RM029 Pterocarpan synthesis
    RM031 Oxime to acetate conversion

Name of this hierarchy: KEGG Reaction Modules
KEGG BRITE hierarchy ko00003
